(1,2,5,6-tetrahydropyridin-4-yl)methylphosphinic acid
Homo sapiens, Comparative Toxicogenomics Database, MeSH C101879

Interactions in context:
- (1,2,5,6-tetrahydropyridin-4-yl)methylphosphinic acid inhibits the reaction [gamma-Aminobutyric Acid results in increased activity of GABRR1 protein mutant form] (PMID 24078264)
